# KLHL3-SLC12A3 complex

Organism: Homo sapiens
Source: CORUM
Cell line: HEK 293T cells
Purification: coimmunoprecipitation
Reference: PMID 22406640

These data suggest that decreased KLHL3 expression in the membrane compartment is required to increase NCC surface localization. KLHL3 could regulate NCC membrane expression by at least two mechanisms. Numerous studies have reported that the insertion and/or retrieval of ion channels and transporters at the apical surface of the nephron is microtubule dependent18, although this has not been shown for NCC. As a pool of KLHL3 is associated with the actin cytoskeleton, probably through its C-terminal kelch domain11, KLHL3 could thus participate in the regulation of NCC trafficking. It was determined that mutations in KLHL3 encoding the kelch-like protein KLHL3 are responsible for a Mendelian form of hypertension and identify KLHL3 as a new regulator of NCC membrane localization.

Subunits (2):
- SLC12A3 (solute carrier family 12 member 3): Solute carrier family 12 member 3
- KLHL3 (kelch like family member 3): Kelch-like protein 3

Synonyms: KIAA1129-NCC complex
Functions: regulation of sodium ion transmembrane transport
